Zan (MGI:MGI:106656)
GO-CAM causal activity model. Organism: Mus musculus.

Annotated activities:
- Zan has extracellular matrix binding [GO_REF:0000008]
- Zan acts causally upstream of or within binding of sperm to zona pellucida [GO_REF:0000008]
- Zan acts causally upstream of or within regulation of binding of sperm to zona pellucida [PMID 20529856]
Other statements:
- Zan (located in plasma membrane) [GO_REF:0000008]